A lipid-related gene of Saccharomyces cerevisiae S288c (LIPID MAPS Proteome Database).

EC Number: 3.1.-.-;
Similarity: Belongs to the putative lipase ROG1 family
Similarity: Belongs to the putative lipase ROG1 family. {ECO:0000305}.
Subcellular Location: Lipid droplet {ECO:0000269 PubMed:10515935}. Membrane {ECO:0000305}; Single-pass membrane protein {ECO:0000305}.
Subcellular Location: Lipid droplet . Membrane ; Single-pass membrane protein .
GO function: lysophospholipase activity (IDA)
GO process: lipid catabolic process (IEA); lipid homeostasis (IMP)
GO component: integral component of membrane (IEA); lipid particle (IDA)
Domains: Alpha/Beta hydrolase fold; Domain of unknown function DUF676, lipase-like

This is YOR059C, putative hydrolase (Saccharomyces cerevisiae S288c).